Organism: Homo sapiens
Modification: cleavage

Substrates and sites (the sources may list a subunit or partner of the modifying enzyme):
1. VCAN: Glu1428 [HPRD; PMID 11278559, 12907688]

Enzyme: ADAMTS1
Protein name: A disintegrin and metalloproteinase with thrombospondin motifs 1